EC 1.14.99.69: tRNA 2-(methylsulfanyl)-N(6)-isopentenyladenosine(37) hydroxylase

Other names: tRNA 2-(methylsulfanyl)-N(6)-dimethylallyladenosine(37) hydroxylase; tRNA 2-methylthio-N(6)-isopentenyl adenosine(37) hydroxylase
Class: Oxidoreductases (EC 1.-.-.-) > Acting on paired donors, with incorporation or reduction of molecular oxygen. The oxygen incorporated need not be derived from O2 (EC 1.14.-.-) > Miscellaneous (EC 1.14.99.-)
Reaction catalysed:
- 2-methylsulfanyl-N(6)-dimethylallyladenosine(37) in tRNA + AH2 + O2 = N(6)-[(2E)-4-hydroxy-3-methylbut-2-en-1-yl]-2-(methylsulfanyl)adenosine(37) in tRNA + A + H2O
Rhea reactions: 2-methylsulfanyl-N(6)-dimethylallyladenosine(37) in tRNA + AH2 + O2 = N(6)-[(2E)-4-hydroxy-3-methylbut-2-en-1-yl]-2-(methylsulfanyl)adenosine(37) in tRNA + A + H2O (RHEA:65812)
Comments:
- The enzyme, found only within a small subset of facultative anaerobic bacteria, belongs to the nonheme diiron family.
- The enzyme from Salmonella typhimurium was shown to catalyze a stereoselective (E) hydroxylation at the terminal C(4)-position of the prenyl group.
Cofactors recorded on its proteins: Fe cation (2)
Pathways recorded on its proteins:
- tRNA modification; 2-methylthio-N-6-(cis-hydroxy)isopentenyl adenosine-tRNA biosynthesis (2)

Swiss-Prot proteins (2 in 2 organisms):
- Pseudomonas putida (strain ATCC 47054 / DSM 6125 / CFBP 8728 / NCIMB 11950 / KT2440): miaE (Q88KV1)
- Salmonella typhimurium (strain LT2 / SGSC1412 / ATCC 700720): miaE (Q08015)
